Nucleotide Metabolism in Lactiplantibacillus plantarum
Subsystem of Goffin2010_L_plantarum_Metabolism (BioModels MODEL1011090000), a genome-scale metabolic model of Lactiplantibacillus plantarum. It holds 4 reactions and 1 gene.

1. DNA synthesis LPL specific (DNAS_LPL)
   1.37 ATP + 0.28 dATP + 0.22 dCTP + 0.22 dGTP + 0.28 dTTP + 1.37 H2O -> 0.01 DNA LPL specific + 1.37 ADP + 1.37 H + 1.37 Phosphate + Diphosphate  (cytosol)

2. dUTP diphosphatase (DUTPDP), EC 3.6.1.23
   dUTP + H2O -> dUMP + H + Diphosphate  (cytosol)
   Genes: lp_0604

3. phosphopentomutase deoxyribose (PPM2), EC 5.4.2.7
   2 Deoxy D ribose 1 phosphate <-> 2 Deoxy D ribose 5 phosphate  (cytosol)

4. RNA synthesis Lplantarum specific (RNAS_LPL)
   0.66 ATP + 0.2 CTP + 0.32 GTP + 0.4 H2O + 0.22 UTP -> 0.01 RNA LPL specific + 0.4 ADP + 0.4 H + 0.4 Phosphate + Diphosphate  (cytosol)